Curated lipid reactions of one Homo sapiens enzyme (SwissLipids):

1. H2O + Glucosyl ceramide (d18:1(4E)) => Ceramide (d18:1(4E)) + D-glucose (RHEA:13270)

This is GBA2 (Non-lysosomal glucosylceramidase, Q9HCG7), Homo sapiens.